LHRH, acetyl-2-(2-naphthyl)-Ala(1)-4-F-Phe(2)-Trp(3)-Arg(6)-
Macaca mulatta, Comparative Toxicogenomics Database, MeSH C042020

LHRH, acetyl-2-(2-naphthyl)-Ala(1)-4-F-Phe(2)-Trp(3)-Arg(6)- results in decreased expression of protein:
- LHB (PMID 3323497)

Interactions in context:
- LHRH, acetyl-2-(2-naphthyl)-Ala(1)-4-F-Phe(2)-Trp(3)-Arg(6)- inhibits the reaction [GNRH1 protein results in increased secretion of LHB protein] (PMID 3323497)
- LHRH, acetyl-2-(2-naphthyl)-Ala(1)-4-F-Phe(2)-Trp(3)-Arg(6)- promotes the reaction [GNRH1 protein results in increased secretion of Testosterone] (PMID 3323497)

Effects on cell and tissue processes:
- LHRH, acetyl-2-(2-naphthyl)-Ala(1)-4-F-Phe(2)-Trp(3)-Arg(6)- results in decreased spermatogenesis, in Testis (PMID 3323497)
